FILIP1L (filamin A interacting protein 1-like)
Signalling relations curated in SPIKE. Organism: Homo sapiens.

- Interacts with: CSNK2B (Y2H) [PMID 10094392]; CIAO1 (IP) [PMID 17353931]; AMY1C (IP) [PMID 17353931]